L-tyrosine C3-methyltransferase
EC 2.1.1.304
Class: Transferases > Transferring one-carbon groups > Methyltransferases
Systematic name: S-adenosyl-L-methionine:L-tyrosine C3-methyltransferase
Also called: SfmM2; SacF

[Reaction]
- S-adenosyl-L-methionine + L-tyrosine = S-adenosyl-L-homocysteine + 3-methyl-L-tyrosine

[Reactions in KEGG]
- S-Adenosyl-L-methionine + L-Tyrosine <=> S-Adenosyl-L-homocysteine + 3-Methyl-L-tyrosine (R10964)

[Substrates]
- S-adenosyl-L-methionine; L-tyrosine

[Products]
- S-adenosyl-L-homocysteine; 3-methyl-L-tyrosine

[Comment]
- The enzyme from the bacterium Streptomyces lavendulae is involved in biosynthesis of saframycin A, a potent antitumor antibiotic that belongs to the tetrahydroisoquinoline family.

[Orthologs]
- L-tyrosine C(3)-methyltransferase (sfmM2, K21460)

[History]
- EC 2.1.1.304 created 2014

[References]
- Tang MC et al. Characterization of SfmD as a Heme peroxidase that catalyzes the regioselective hydroxylation of 3-methyltyrosine to 3-hydroxy-5-methyltyrosine in saframycin A biosynthesis. J Biol Chem 287:5112-21 (2012) PMID:22187429
